mdh1aa (ZFIN:ZDB-GENE-040204-1)
GO-CAM causal activity model. Organism: Danio rerio.

Annotated activities:
- mdh1aa has L-malate dehydrogenase (NAD+) activity [sequence similarity: PMID 12612830]
Other statements:
- L-malate dehydrogenase (NAD+) activity